Caption: (A) HER2 antibodies and anti-HER2 vaccines, (B) antibody–drug conjugate, (C) tyrosine kinase inhibitors, (D) PI3K/AKT/mTOR pathway inhibitors, (E) monoclonal antibodies and small-molecule inhibitors, (F) Clostridium perfringens toxin-based therapeutic approaches and (G) CDK inhibitors and curcumin. VEGFR: VEGF receptor.
Paper: Targeted therapy in uterine serous carcinoma: an aggressive variant of endometrial cancer. Jonathan D Black, et al. Womens Health (Lond Engl). ;10(1):45-57. PMC3984476, F1
Pathway figure: Targeted therapy in uterine serous carcinoma: an aggressive variant of endometrial cancer
